Intellectual developmental disorder with language impairment and early-onset dopa-responsive dystonia-parkinsonism
KEGG disease H02962
Category: Nervous system disease

Intellectual developmental disorder with language impairment and early-onset dopa-responsive dystonia-parkinsonism (IDLDP) is a novel autosomal-dominant syndrome caused by NR4A2 mutations. NR4A2 encodes a nuclear transcription factor and is expressed mainly in the substantia nigra, ventral tegmental area, and limbic areas.

## Genes
NR4A2 (nuclear receptor subfamily 4 group A member 2)

## Classification
Human diseases in ICD-11 classification > 08 Diseases of the nervous system > Movement disorders > 8A02  Dystonic disorders

## Cross-references
ICD-11: 8A02.12
OMIM: 619911

## References
Ramos LLP et al. Heterozygous loss of function of NR4A2 is associated with intellectual deficiency, rolandic epilepsy, and language impairment. Clin Case Rep 7:1582-1584 (2019) doi:10.1002/ccr3.2260
Jesus S et al. NR4A2 Mutations Can Cause Intellectual Disability and Language Impairment With Persistent Dystonia-Parkinsonism. Neurol Genet 7:e543 (2021) doi:10.1212/NXG.0000000000000543
